# TPP - Pseudomonadaceae

Organism: Pseudomonadaceae
Source: RegPrecise 3
Regulator type: RNA regulatory element
Genomes: Azotobacter vinelandii AvOP (1 genes); Pseudomonas putida KT2440 (4 genes); Pseudomonas aeruginosa PAO1 (1 genes); Pseudomonas fluorescens Pf-5 (2 genes); Pseudomonas syringae pv. tomato str. DC3000 (2 genes); Pseudomonas stutzeri A1501 (1 genes); Pseudomonas entomophila L48 (2 genes); Pseudomonas mendocina ymp (1 genes)

Regulated gene orthologs, most conserved first:
- thiC (Thiamin biosynthesis protein ThiC): 8 of 8 genomes (Avin_44600, PP4922, PA4973, PFL_0538, PSPTO4976, PST_3816, PSEEN4977, Pmen_0609)
- cytX (Predicted hydroxymethylpyrimidine transporter CytX): 2 of 8 genomes (PFL_0539, PSEEN4976)
- tenA (Thiaminase II (EC 3.5.99.2)): 1 of 8 genomes (PP3185)

Biological process: Thiamine biosynthesis
Effector: Thiamine pyrophosphate
Regulator family: RF00059
